MNXR131812: all-trans-8'-apo-beta-carotenal 15,15'-oxygenase

Reaction: (3R)-all-trans-3-hydroxyretinal (MNXM163625) + apo-8',15'-apo-Carotenedial (MNXM163753) = O2 (MNXM735438) + (3R)-3-hydroxy-8'-apo-beta-carotenal (MNXM739226)
Not balanced or not checked.
Compounds:
- (3R)-all-trans-3-hydroxyretinal (MNXM163625; chebi:52228), C20H28O2, charge 0, SMILES CC1=C(/C=C/C(C)=C/C=C/C(C)=C/C=O)C(C)(C)C[C@H](O)C1
- apo-8',15'-apo-Carotenedial (MNXM163753; sabiorkM:28480)
- O2 (MNXM735438; chebi:15379), O2, charge 0, SMILES O=O
- (3R)-3-hydroxy-8'-apo-beta-carotenal (MNXM739226; chebi:53159), C30H40O2, charge 0, SMILES CC1=C(/C=C/C(C)=C/C=C/C(C)=C/C=C/C=C(C)/C=C/C=C(\C)C=O)C(C)(C)C[C@H](O)C1
EC numbers: 1.13.11.75 (all-trans-8'-apo-beta-carotenal 15,15'-oxygenase)

The same reaction in each source database:
- SABIO-RK 13174: O2 + (3R)-3-Hydroxy-8'-apo-beta-carotenal = apo-8',15'-apo-Carotenedial + (3R)-3-Hydroxyretinal
